Reaction: hACE2 [side 1] + SARS-CoV pseudovirus [side 2] = hACE2 [side 2] + SARS-CoV pseudovirus [side 1]
Mass and charge balanced. Transport between compartments.

The same reaction in each source database:
- SABIO-RK: hACE2 [inside] + SARS-CoV pseudovirus [outside] <=> hACE2 [outside] + SARS-CoV pseudovirus [inside]

Names: 15504; angiotensin-converting enzyme 2
EC numbers: 3.4.17.23 (angiotensin-converting enzyme 2)
Source identifiers: SABIO-RK 15504#2
MetaNetX MNXR194940
